Automatic matches of the figure's words to Homo sapiens gene names (unchecked): SAV1, TEAD4, VGLL4, MST1, LATS1, LATS2, NF2, RUNX3, CTNNB1, TCF4, MTOR
Automatic matches of the figure's words to Mus musculus gene names (unchecked): Sav1, Tead4, Vgll4, Mst1, Lats1, Lats2, Nf2, Runx3, Ctnnb1, Tcf4, Mtor

Caption: TEAD4 upstream signals (YAP-independent). Once the Hippo pathway is activated by signals (such as environmental stress or extracellular contacts), YAP is phosphorylated and restrained in cytosol. VGLL4 can act as YAP antagonist and TEAD4 coactivator as well. The nuclear glucocorticoid receptor (GR) and PGC1α can directly bind to TEAD4 in a YAP-independent manner. mTOR and p38 signaling are involved in nuclear retention and cytosolic translocation of TEAD4.
Paper: TEAD4 as an Oncogene and a Mitochondrial Modulator. Sheng-Chieh Hsu, et al. Front Cell Dev Biol. 2022;10:890419. PMC9117765, F3
Pathway figure: TEAD4 as an Oncogene and a Mitochondrial Modulator
